Reaction: PMF [side 1] + 6 Phenylhexanoic acid [side 1] + ATP [side 2] + CoA [side 2] = PMF [side 2] + Phenyl Hexanoyl CoA Phe C160CoA [side 2] + diphosphate [side 2] + AMP [side 2]
Not balanced or not checked. Transport between compartments.

The same reaction in each source database:
- BiGG: AMP C10H12N5O7P [cytosol] + H+ [cytosol] + Diphosphate [cytosol] + Phenyl Hexanoyl CoA  Phe C160CoA [cytosol] = ATP C10H12N5O13P3 [cytosol] + Coenzyme A [cytosol] + H+ [periplasm] + 6 Phenylhexanoic acid [periplasm]

Names: Fatty acid CoA ligase Phenyl hexanoate transport via vectoral Co A coupling

Source identifiers: BiGG FACOALP60t2pp
MetaNetX MNXR157262
